HOXC8 (homeobox C8)
Signalling relations curated in SPIKE. Organism: Homo sapiens.

Upstream: MEN1 activates (+) HOXC8 by transcription regulation [Hughes 2004, PMID 14992727]
Upstream: HELLS inhibits (-) HOXC8 by transcription regulation [Tao 2010, PMID 20161795]
Upstream: KMT2A activates (+) HOXC8 [Park 2010, PMID 20677832] [Milne 2005, PMID 16199523]
Upstream: KMT2A regulates (effect not stated) HOXC8 by transcription regulation [Milne 2005, PMID 16199523]
Interacts with: NCOA1 [PMID 17474147]; SLK [PMID 17474147]; SRC [PMID 17474147]; NCK1 [PMID 17474147]; MTTP [PMID 17474147]; ABL1 [PMID 17474147]; FYN [PMID 17474147]; GRB2 [PMID 17474147]